Vill: innate immunity interactions
Curated in InnateDB. Organism: Mus musculus.

Eed physically associates with Vill (physical association). coimmunoprecipitation, stem cell, embryo, PMID 24457600